# NELF negative elongation factor complex
Organism: Drosophila melanogaster
Complex Portal accession: CPX-2430

Negatively regulates the elongation of transcription by RNA polymerase II. Required for promoter-proximal pausing when elongating Pol II pauses near the promoter, about 20-60 base pairs downstream of the transcription start site, a key event in post-initiation regulation of transcription. SUPT5H (Q9V460) docks the DSIF complex (CPX-2429) to Pol II near the RNA exit channel where it facilitates capping of the nascent RNA. NELF then recognizes the Pol II-SUPT5H interface and associates with the elongation complex as it transcribes through the promoter-proximal region. Binding of newly synthesized RNA by NELF may stabilize its interactions with elongating Pol II at specific loci. Phosphorylation of SUPT5H by P-TEFb appears to trigger dissociation of NELF from Pol II, enabling Pol II reactivation and resumption of elongation.

Gene Ontology: nucleus (GO:0005634); NELF complex (GO:0032021); negative regulation of transcription elongation from RNA polymerase II promoter (GO:0034244); RNA binding (GO:0003723)

Components:
Nelf-E (Negative elongation factor E, UniProt P92204)
TH1 (Negative elongation factor D, UniProt Q24134)
Nelf-A (Negative elongation factor A, UniProt Q86NP2)
NELF-B (Negative elongation factor B, UniProt Q9Y113)

Evidence: biological system reconstruction evidence based on inference from background scientific knowledge used in manual assertion (ECO:0005547)
References: PMID 20534440, PMID 33420323, PMID 15741180